nr1d4a, nuclear receptor subfamily 1, group D, member 4a (Danio rerio)
============================================================

Lipid-related gene in the LIPID MAPS Proteome Database (LMP012098). Gene ID 563150. UniProt U3M1N6.

Synonyms: gb:dq017622
Similarity: Belongs to the nuclear hormone receptor family.
Similarity: Contains nuclear receptor DNA-binding domain.
GO function: sequence-specific DNA binding (IEA); steroid hormone receptor activity (IEA); thyroid hormone receptor activity (IEA); zinc ion binding (IEA)
GO component: nucleus (IEA)
Domains: Nuclear hormone receptor, ligand-binding; Nuclear hormone receptor, ligand-binding, core; Steroid hormone receptor; Thyroid hormone receptor; Zinc finger, NHR/GATA-type; Zinc finger, nuclear hormone receptor-type